MNXR178060: 4-hydroxy-3-methylbut-2-enyl diphosphate reductase

Reaction: (E)-4-hydroxy-3-methylbut 2-en-1-yl diphosphate + NAD(P)H = IPP + NAD(P) + H2O
Not balanced or not checked.
Compounds:
- (E)-4-hydroxy-3-methylbut 2-en-1-yl diphosphate (MNXM1370499; seedM:cpd29213)
- NAD(P)H (MNXM588019; seedM:cpd29416)
- IPP (MNXM527455; seedM:cpd29646)
- NAD(P) (MNXM588018; seedM:cpd29415)
- H2O (WATER; mnx:WATER), H2O, charge 0, SMILES [H]O[H]
EC numbers: 1.17.1.2 (Transferred entry: 1.17.7.4)

The same reaction in each source database:
- ModelSEED rxn27478 (4-hydroxy-3-methylbut-2-enyl diphosphate reductase; 1.17.1.2-RXN.d): H2O + NAD(P) + IPP = (E)-4-hydroxy-3-methylbut 2-en-1-yl diphosphate + NAD(P)H
